cntfr (ZFIN:ZDB-GENE-030616-82)
GO-CAM causal activity model. Organism: Danio rerio.

Annotated activities:
- cntfr acts causally upstream of or within positive regulation of axon regeneration [mutant phenotype: PMID 24523552]